Regulator: HNRNPR (heterogeneous nuclear ribonucleoprotein R)
Species: Homo sapiens
Database: CollecTRI2
Regulator class: other regulator or complex
Content: signed links from curated resources and from text mining of abstracts (ExTRI2); counts in brackets are statements of an increase or a decrease

Targets with no sign in the literature, given a positive sign by the database's default rules (1):
- ASCL1 (achaete-scute family bHLH transcription factor 1): TRRUST; PMID 25124043
